selenate reduction

Organisms with evidence: Arabidopsis thaliana, Astragalus, Brassica juncea, Neptunia, Pisum sativum, Saccharomyces cerevisiae, Spinacia oleracea
Source: PlantCyc 17.0

Identifier: PWY-6932
Pathway class: Selenium Metabolism
Part of: superpathway of seleno-compound metabolism
Linked pathways: hydrogen selenide -> seleno-amino acid biosynthesis (plants)
Expected taxonomic range: Fungi; Bacteria; Viridiplantae
References: PMID 5073745, 9653199, 15941393, 16307305, 9880353, 16661667, 328009, 15012198, 19309459, 9701603, 12753978

Summary:
General Background Selenium is an essential micronutrient for animals and humans but has not yet been proven to be an essential micronutrient for land plants [PMID 11683552, 16307305]. There is evidence, however, of Chlamydomonas proteins that contains a selenocysteine residue suggesting that algal species might also require Se0 [PMID 17105189, 12110581]. The health requirement of Se0 for humans and animals can be met by crops and forage plants that contain selenocompounds. Helianthus annuus among the oilseed crops was shown to be a good source for this micronutrient [PMID 15012198]. Despite its importance as a micronutrient, higher concentrations of Se0 are toxic to humans, other animals, and plants largely because transporters and enzymes involved in sulfur and sulfo-compound metabolism can often erroneously substitute Se0 for sulfur and can misincorporate seleno-amino acids into proteins [PMID 21913064, 12753978, 16661781]. In general, plants take up both selenate and selenite from soil. A series of reduction steps converts selenate to selenide / hydrogen selenide and this is assimilated into the seleno-amino acids selenocysteine and selenomethionine [PMID 19309459]. About This Pathway In many plant species the metabolism of selenium appears to mirror the metabolism of sulfur and often uses the same enzymes. Therefore, although this pathway has not been completely elucidated in plants, it has been built based on the comparable reductive sulfur assimilation pathway found in plants [PMID 16307305]. As in the sulfur reduction pathway, the ATP sulfurylase enzyme appears to catalyze the first step in selenium reduction. This claim is supported by the finding that overexpression of an Arabiopsis ATP sulfurylase promotes selenate reduction [PMID 9880353, 15941393]. The second step in the pathway is still being investigated. There is evidence for non-enzymatic conversion of adenosine 5'-phosphoselenate to selenite in vitro [PMID 328009], but selenite reductase activity has been observed in planta and has been measured in a number of selenium hyperaccumulators [PMID 15941393]. The latter part of the pathway is believed to differ from the parallel sulfur pathway. To date, there is no evidence that a sulfite reductase enzyme is needed to catalyze the transformation of selenite to hydrogen selenide in plants. Rather, evidence collected using pea chloroplasts suggests that this reaction can proceed non-enzymatically and uses both glutathione and NADPH as reducing agents. Expected intermediates are glutathioselenol and glutathioselenol. Analyses of the overall reduction of selenate to organic selenium suggest that the first step of selenate reduction is rate-limiting [PMID 9701603]. This pathway is believed to occur in the choloroplast [PMID 12753978].

Steps:
1. selenate + ATP + 2 H+ => adenosine 5'-phosphoselenate + pyrophosphate (EC 2.7.7.4; RXN-12720)
   enzyme: selenate adenylyltransferase [Arabidopsis thaliana], encoded by APS1 (AT3G22890); evidence: PMID 8058839. Note: APS1 is primarily recognized for catalyzing the first step in the essential sulfur assimilatory pathway in Arabidopsis thaliana col. However, it has also been shown that over-expression of this enzyme can also lead to increased selenate reduction both in Arabidopsis thaliana col and in Brassica juncea [PMID 9880353, 15941393].
2. adenosine 5'-phosphoselenate + 2 glutathione => selenite + AMP + glutathione disulfide + 3 H+ (EC 1.8.4.9; RXN-12721)
   no enzyme is linked to this step in the database
3. selenite + 4 glutathione + 2 H+ => selenodiglutathione + glutathione disulfide + 3 H2O (RXN-12864; spontaneous)
4. selenodiglutathione + NADPH + H+ => glutathioselenol + glutathione + NADP+ (EC 1.8.1; RXN-12865)
   no enzyme is linked to this step in the database
5. glutathioselenol + NADPH + H+ => hydrogen selenide + glutathione + NADP+ (EC 1.8.1; RXN-12867)
   no enzyme is linked to this step in the database

Genes (1): APS1
